A drug

[Properties]
* Formula: C6454H9956N1716O2008S44
* Exact mass: 145035.7407
* Mol weight: 145125.34
* Type: Peptide Monoclonal antibody
* Sequence: (Heavy chain) EVQLVQSGAE VKKPGESLKI SCKVSGYFFT TYWIGWVRQM PGKGLEYMGI IYPGDSDTRY SPSFQGQVTI SADKSISTAY LQWSSLKASD TAMYYCARGG NWNCFDYWGQ GTLVTVSSAS TKGPSVFPLA PSSKSTSGGT AALGCLVKDY FPEPVTVSWN SGALTSGVHT FPAVLQSSGL YSLSSVVTVP SSSLGTQTYI CNVNHKPSNT KVDKRVEPKS CDKTHTCPPC PAPELLGGPS VFLFPPKPKD TLMISRTPEV TCVVVDVSHE DPEVKFNWYV DGVEVHNAKT KPREEQYNST YRVVSVLTVL HQDWLNGKEY KCKVSNKALP APIEKTISKA KGQPREPQVY TLPPSRDELT KNQVSLTCLV KGFYPSDIAV EWESNGQPEN NYKTTPPVLD SDGSFFLYSK LTVDKSRWQQ GNVFSCSVMH EALHNHYTQK SLSLSPGK (Light chain) EIVLTQSPGT LSLSPGERAT LSCRASQSVS SSYLAWYQQK PGQAPRLLIY GASRRATGIP DRFSGSGSGT DFTLTISRLE PEDFAVYYCQ RYGSSHTFGQ GTKLEISRTV AAPSVFIFPP SDEQLKSGTA SVVCLLNNFY PREAKVQWKV DNALQSGNSQ ESVTEQDSKD STYSLSSTLT LSKADYEKHK VYACEVTHQG LSSPVTKSFN RGEC (Disulfide bridge: H22-H96, H145-H201, H221-L214, H227-H'227, H230-H'230, H262-H322, H368-H426, H'22-H'96, H'145-H'201, H'221-L'214, H'262-H'322, H'368-H'426, L23-L89, L134-L194, L'23-L'89, L'134-L'194)

[Efficacy]
* Autoimmune disease treatment, Anti-interleukin 15 antibody

[Targets]
* IL15

[Pathways of the targets]
* Cytokine-cytokine receptor interaction (hsa04060)
* JAK-STAT signaling pathway (hsa04630)
* TNF signaling pathway (hsa04668)
* Intestinal immune network for IgA production (hsa04672)

[Class]
* Immunological agent
* DG02019  Interleukin inhibitor

The drug described above: Ordesekimab (USAN)
KEGG drug D12306

[Classification]
* Drug groups > Immunological agent > DG02019  Interleukin inhibitor
* Target-based classification of drugs > Cytokines and receptors > Cytokines > Interleukins > IL15

[Comment]
* Treatment of celiac disease and other autoimmune diseases

[Cross-references]
* CAS: 2394931-19-0
* PubChem: 497620719
